# References for The Phosphotransferase System Enzyme I (EI) Family (TC 8.A.7)

Araki N., Suzuki T., Miyauchi K., Kasai D., Masai E. and Fukuda M. (201). Identification and characterization of uptake systems for glucose and fructose in Rhodococcus jostii RHA1. J Mol Microbiol Biotechnol. 20(3):125-36.
Brackenbury, W.J. and L.L. Isom. (2011). Na Channel β Subunits: Overachievers of the Ion Channel Family. Front Pharmacol 2: 53.
Pickl A., Johnsen U. and Schonheit P. (2012). Fructose degradation in the haloarchaeon Haloferax volcanii involves a bacterial type phosphoenolpyruvate-dependent phosphotransferase system, fructose-1-phosphate kinase, and class II fructose-1,6-bisphosphate aldolase. J Bacteriol. 194(12):3088-97.
Postma, P.W., J.W. Lengeler and G.R. Jacobson (1993). Phosphoenolpyruvate:carbohydrate phosphotransferase systems of bacteria. Microbiol. Rev. 57: 543-594.
Reizer, J., C. Hoischen, A. Reizer, T.N. Pham and M.H. Saier, Jr. (1993). Sequence analyses and evolutionary relationships among the energy-coupling proteins Enzyme I and HPr of the bacterial phosphoenolpyruvate:sugar phosphotransferase system. Prot. Sci. 2: 506-521.